Caption: In mammals, the Kyn pathway is the major route for Trp catabolism. Alternatively, Trp can be converted by tryptophan hydroxylase-1 to 5-hydroxytryptophan, a precursor in the pathway for the synthesis of serotonin and melatonin.
Paper: Amino acid metabolism and signalling pathways: potential targets in the control of infection and immunity. Daniel Tomé. Eur J Clin Nutr. 2021;75(9):1319-1327. PMC8220356, F2
Pathway figure: Tryptophan catabolism and the kynurenine (Kyn) pathway
